# CENP-A nucleosome
Type: complex
Organism: Homo sapiens
Identifier: SIGNOR-C321
Members: H2AC4, H2BC11, CENPA, H4C1

Curated causal relations that act on it:
1. CENPC (Centromere protein C) up-regulates the activity of CENP-A nucleosome (complex) by binding.
  Evidence (PMID 20566683; Homo sapiens, HeLa cell): CENP-C is required for centromere assembly. CENP-C and CENP-N bind to different sites on the same CENP-A nucleosomes. CENP-C, like CENP-N, interacts directly and specifically with CENP-A nucleosomes.
2. CENPN (Centromere protein N) up-regulates the activity of CENP-A nucleosome (complex) by binding.
  Evidence (PMID 20566683; Homo sapiens, HeLa cell): CENP-C, like CENP-N, interacts directly and specifically with CENP-A nucleosomes. CENP-C and CENP-N bind to different sites on the same CENP-A nucleosomes. CENP-N also binds directly to CENP-A nucleosomes, thus providing additional CENP-A nucleosome contacts that reinforce the specificity of the centromere assembly process
3. CENPA (Histone H3-like centromeric protein A) is a component of CENP-A nucleosome (complex).
  Evidence (PMID 23324462; in vitro): In vitro assembly of both yeast and human CENP-A nucleosomes yields standard octameric structures containing two copies each of CENP-A, H2A, H2B and H4 histones. Human CENP-A also produces rigidified homotypic CENP-A/H4 tetramers in vitro.
4. H2AC4 (Histone H2A type 1-B/E) is a component of CENP-A nucleosome (complex).
  Evidence (PMID 23324462; in vitro): In vitro assembly of both yeast and human CENP-A nucleosomes yields standard octameric structures containing two copies each of CENP-A, H2A, H2B and H4 histones. Human CENP-A also produces rigidified homotypic CENP-A/H4 tetramers in vitro.
5. H2BC11 (Histone H2B type 1-J) is a component of CENP-A nucleosome (complex).
  Evidence (PMID 23324462; in vitro): In vitro assembly of both yeast and human CENP-A nucleosomes yields standard octameric structures containing two copies each of CENP-A, H2A, H2B and H4 histones. Human CENP-A also produces rigidified homotypic CENP-A/H4 tetramers in vitro.
6. H4C1 (Histone H4) is a component of CENP-A nucleosome (complex).
  Evidence (PMID 23324462; in vitro): In vitro assembly of both yeast and human CENP-A nucleosomes yields standard octameric structures containing two copies each of CENP-A, H2A, H2B and H4 histones. Human CENP-A also produces rigidified homotypic CENP-A/H4 tetramers in vitro.